MNXR107520: D-arginine amidinohydrolase

Reaction: D-ornithine + urea = D-arginine + H2O
Mass and charge balanced.
EC numbers: 3.5.3.10 (D-arginase)

The same reaction in each source database:
- KEGG R02458 (D-arginine amidinohydrolase): D-Arginine + H2O <=> D-Ornithine + Urea
- MetaCyc D-ARGINASE-RXN: H2O + D-arginine = urea + D-ornithine
- Rhea 12901: D-arginine + H2O = D-ornithine + urea
- ModelSEED rxn01779 (D-Arginine amidinohydrolase; D-arginase; D-arginine amidinohydrolase; R02458): H2O + D-Arginine = Urea + D-Ornithine
